Schematic overview of the autophagy process and genetic and drug targets to inhibit specific aspects of autophagy
Current Outlook on Autophagy in Human Leukemia: Foe in Cancer Stem Cells and Drug Resistance, Friend in New Therapeutic Interventions. Katharina Rothe, et al. Int J Mol Sci. 2019 Feb;20(3):461. PMC6387281, F1

Schematic overview of the autophagy process and genetic and drug targets to inhibit specific aspects of autophagy. Macroautophagy involves four main steps: induction, nucleation, elongation, and fusion/completion. Upon inhibition of mTORC1 by PI3K/AKT, the autophagy process is initiated, for example, when cells undergo starvation. The autophagy process then begins with the formation of a double-membrane structure, the phagophore, which elongates and matures into an autophagosome, sequestering the cytoplasmic cargo. The autophagosome fuses with lysosomes, generating autolysosomes, and the engulfed content is degraded through proteases, and macromolecules are released into the cytosol. Various, indicated ATG proteins and complexes facilitate certain steps in this catabolic pathway. In addition, the conversion of LC3-I to LC3-II, as well as the degradation of p62, together with the enclosed cargo, serve as markers of active autophagy in molecular and immunochemical assays. Chloroquine and other lysosomal compounds, as well as newly developed inhibitors and genetic targets to specifically block the autophagy pathway at certain points, are indicated. ROS = Reactive oxygen species; PI3K = Phosphoinositide3-kinase; AKT = Protein kinase B; mTORC1 = mammalian target of rapamycin complex I; ATG = Autophagy-related gene; ULK = Unc-51-like autophagy activating kinase; FIP200 = FAK family-interacting protein of 200 kDa; PiP3 = Phosphatidylinositol(3,4,5)-trisphosphate; VPS34 = Class III PI3K vacuolar protein sorting 34. Solid black and green arrows indicate activation and direction of autophagy steps; red dotted lines show inhibition; dotted green arrow indicates recycling of LC3-II-PE by ATG4s.

Candidate Homo sapiens genes, from OCR of the figure and alias matching: ATG5, ATG12, ATG10, ATG3, ATG7, ULK2, ATG13
